Regulon: NtrC regulon
Organism: Tolumonas auensis DSM 9187
Source: RegPrecise 3
Regulator type: Transcription factor
Regulation mode: activator (repressor)
Size: 5 genes in 4 operons
Method: comparative genomics reconstruction; positions are relative to the first gene's start codon
Biological process: Nitrogen assimilation
Effector: Phosphorylated NtrB, signal histidine kinase
Regulator family: Fis
Regulator locus tag: Tola_0456
Regulog: NtrC - Psychromonadaceae/Aeromonadales

Regulated operons:
- amtB2. Site: CGCACCAAATAAGTACA at -234 (score 4.9). Genes: amtB2 (Tola_0512): Ammonium transporter.
- ntrB-ntrC. Site: AGCACCGGATTGGTGCG at -40 (score 5). Genes: ntrB (Tola_0457): Nitrogen regulation protein NR(II) (EC 2.7.3.-); ntrC (Tola_0456): Nitrogen regulation protein NR(I), Fis family.
- glnK2. Site: CGCCCCTTTTTGGGGCG at -181 (score 4.7). Genes: glnK2 (Tola_2560): Nitrogen regulatory protein P-II.
- glnA. Sites: CGCACCAAATTAGTGCT at -181 (score 5.4); TGCACCATAATATTACA at -160 (score 4.3). Genes: glnA (Tola_0459): Glutamine synthetase type I (EC 6.3.1.2).
